Cry2-Per1 complex
Organism: Homo sapiens
Complex Portal accession: CPX-3221
Assembly: Heterodimer

Gradually accumulates in the nucleus to negatively regulate CLOCK-BMAL (CPX-3229, CPX-3230) -dependent transactivation of genes in a delayed negative feedback mechanism which generates circadian rhythms. Phosphorylation of PER1 by CSNK1D/CSNK1E (P48730/P49674) effects stability and nuclear localisation of the complex. Phosphorylation of CRY2 Ser-71 stimulates the direct binding of FBXL3 (Q9UKT7), targeting it for ubiquitin-mediated degradation.

Properties: May bind FAD and zinc (see murine CRY1-PER2 complex, CPX-3209).

Gene Ontology: Cry-Per complex (GO:1990512); circadian regulation of gene expression (GO:0032922); negative regulation of transcription, DNA-templated (GO:0045892); negative regulation of circadian rhythm (GO:0042754)

Components:
PER1 (Period circadian protein homolog 1, UniProt O15534), 1 copy
CRY2 (Cryptochrome-2, UniProt Q49AN0), 1 copy

Evidence: biological system reconstruction evidence based on homology evidence used in manual assertion (ECO:0005610)
References: PMID 23887727